Regulon: lexA regulon
Species: Streptomyces coelicolor A3(2)
Database: Abasy Atlas
Regulator gene: SCO5803

Targets (1):
- SCO1541, regulator: weak evidence
